L-threonine degradation via oxydo-reductase pathway in Shigella boydii serotype 4 (strain Sb227)

Class: Amino-acid degradation

Sub-pathway: glycine from L-threonine
Step 1 of 2: L-threonine 3-dehydrogenase, gene tdh (SBO_3622), UniProt Q31V06, EC 1.1.1.103
  L-threonine + NAD(+) = (2S)-2-amino-3-oxobutanoate + NADH + H(+) [RHEA:13161]
  Cofactors: Zn(2+)
  Location: Cytoplasm
  Function: Catalyzes the NAD(+)-dependent oxidation of L-threonine to 2-amino-3-ketobutyrate.
  Evidence for the pathway: by sequence model
